SBML model, repository nanni25/Parameter-Estimation-in-Dynamical-Systems: Lactose synthesis

Organism: Homo sapiens
Publication: PMID 806951
Annotated as: Reactome R-HSA-5653890, GO:0005989

Synthesis of the disaccharide lactose takes place within the Golgi apparatus of epithelial cells of the lactating mammary gland. The synthesis itself is a single chemical reaction of free glucose and UDP-galactose to form lactose and UDP. For this reaction to occur, glucose is transported from the cytosol into the Golgi lumen, and B4GALT1 interacts with LALBA (alpha-lactalbumin) to modulate its substrate specificity (Brew and Hill 1975).

Compartments: cytosol GO:0005829; Golgi lumen GO:0005796; Golgi membrane GO:0000139

Species
- Glc [cytosol] [cytosol]: symbol species_70113; Reactome R-ALL-70113. Derived from a Reactome SimpleEntity. This is a small compound
- Lac [Golgi lumen] [Golgi lumen]: symbol species_5653871; Reactome R-ALL-5653871. Derived from a Reactome SimpleEntity. This is a small compound
- UDP-Gal [Golgi lumen] [Golgi lumen]: symbol species_735682; Reactome R-ALL-735682. Derived from a Reactome SimpleEntity. This is a small compound
- Glc [Golgi lumen] [Golgi lumen]: symbol species_964746; Reactome R-ALL-964746. Derived from a Reactome SimpleEntity. This is a small compound
- H+ [Golgi lumen] [Golgi lumen]: symbol species_425969; Reactome R-ALL-425969. Derived from a Reactome SimpleEntity. This is a small compound
- SLC2A1 tetramer [Golgi membrane] [Golgi membrane]: symbol species_5653881; Reactome R-HSA-5653881; UniProt P11166 SLC2A1; Reactome R-MMU-5653881; Reactome R-RNO-5653881; Reactome R-CFA-5653881; Reactome R-BTA-5653881; Reactome R-SSC-5653881; Reactome R-DRE-5653881. Derived from a Reactome Complex. Here is Reactomes nested structure for this complex: (4xP11166). Reactome uses a nested structure for complexes, which cannot be fully represented in SBML Level 3 Version 1 core
- Mn2+ [Golgi lumen] [Golgi lumen]: symbol species_5653875; Reactome R-ALL-5653875. Derived from a Reactome SimpleEntity. This is a small compound
- UDP [Golgi lumen] [Golgi lumen]: symbol species_205687; Reactome R-ALL-205687. Derived from a Reactome SimpleEntity. This is a small compound
- B4GALT1 [Golgi membrane] [Golgi membrane]: symbol species_528072; UniProt P15291 B4GALT1; Reactome R-HSA-528072; Reactome R-MMU-528072; Reactome R-CFA-528072; Reactome R-BTA-528072; Reactome R-SSC-528072; Reactome R-DRE-528072; Reactome R-XTR-528072. Derived from a Reactome EntityWithAccessionedSequence. This is a protein
- B4GALT1:LALBA [Golgi membrane] [Golgi membrane]: symbol species_5653885; Reactome R-HSA-5653885; UniProt P15291 B4GALT1; UniProt P00709 LALBA; Reactome R-MMU-5653885; Reactome R-CFA-5653885; Reactome R-BTA-5653885; Reactome R-SSC-5653885; Reactome R-DRE-5653885. Derived from a Reactome Complex. Here is Reactomes nested structure for this complex: (P15291, P00709). Reactome uses a nested structure for complexes, which cannot be fully represented in SBML Level 3 Version 1 core
- LALBA [Golgi lumen] [Golgi lumen]: symbol species_5653896; UniProt P00709 LALBA; Reactome R-HSA-5653896; Reactome R-MMU-5653896; Reactome R-CFA-5653896; Reactome R-BTA-5653896; Reactome R-SSC-5653896; Reactome R-DRE-5653896; Reactome R-XTR-5653896. Derived from a Reactome EntityWithAccessionedSequence. This is a protein

Reactions
1. B4GALT1 binds LALBA: B4GALT1 [Golgi membrane] [Golgi membrane] + LALBA [Golgi lumen] [Golgi lumen] => B4GALT1:LALBA [Golgi membrane] [Golgi membrane]
   catalyst: LALBA [Golgi lumen] [Golgi lumen]
   stimulators: UDP-Gal [Golgi lumen] [Golgi lumen], Mn2+ [Golgi lumen] [Golgi lumen]
   rate = lambda_reaction_5653886 * species_5653896^10 / (0.5^10 + species_5653896^10) * species_735682^10 / (0.5^10 + species_735682^10) * species_5653875^10 / (0.5^10 + species_5653875^10) * species_528072 * species_5653896
   Reactome R-HSA-5653886, GO:0140767, PMID 11947697, PMID 806951, PMID 11419947
   B4GALT1 (beta-1,4-galactosyltransferase 1) in the Golgi membrane associates with LALBA (alpha-lactalbumin) to form a heterodimer. This binding reaction is positively regulated by Mn2+ ions and UDP-galactose. This heterodimer has been observed both in solution in vitro and in crystalline form (Andrews 1970; Ramakrishnan and Qasba 2001). The galactosyltransferase enzyme is found in the Golgi membrane of many cell types. LALBA is expressed specifically in the lactating mammary gland. Binding LALBA modulates the specificity of the galactosyltransferase enzyme. Alone, B4GALT1 transfers galactose moieties to glycolipids and N-linked oligosaccharides of glycoproteins. Complexed with LALBA, it transfers galactose to free glucose to form lactose (Brew and Hill 1975).
2. B4GALT1:LALBA transfers Gal from UDP-Gal to Glc to form Lac: UDP-Gal [Golgi lumen] [Golgi lumen] + Glc [Golgi lumen] [Golgi lumen] => Lac [Golgi lumen] [Golgi lumen] + H+ [Golgi lumen] [Golgi lumen] + UDP [Golgi lumen] [Golgi lumen]
   catalyst: B4GALT1:LALBA [Golgi membrane] [Golgi membrane]
   rate = lambda_reaction_5653878 * species_5653885^10 / (0.5^10 + species_5653885^10) * species_735682 * species_964746
   Reactome R-HSA-5653878, GO:0004461, EC 2.4.1.22, PMID 11947697, PMID 806951, PMID 11419947
   In the Golgi membrane, the B4GALT1 subunit of the B4GALT1:LALBA (beta-1,4-galactosyltransferase 1 : alpha-lactalbumin) complex catalyzes the transfer of galactose from UDP-galactose to free glucose to form galactose and UDP (Andrews 1970; Ramakrishnan and Qasba 2001). The representation here of a stable protein complex catalyzing the transformation of small molecule substrates provides a simplified view of the true reaction mechanism (Brew and Hill 1975), but is sufficient to identify the key participating molecules and their roles.
3. SLC2A1 tetramer transports Glc from cytosol to Golgi lumen: Glc [cytosol] [cytosol] => Glc [Golgi lumen] [Golgi lumen]
   catalyst: SLC2A1 tetramer [Golgi membrane] [Golgi membrane]
   rate = lambda_reaction_5653873 * species_5653881^10 / (0.5^10 + species_5653881^10) * species_70113
   Reactome R-HSA-5653873, GO:0055056, PMID 10759149
   SLC2A1 (aka GLUT1) tetramer in the Golgi membrane mediates the facilitated diffusion of glucose from the cytosol into the Golgi lumen. SLC2A1, normally confined to the plasma membrane, is also abundant in the Golgi membranes of epithelial cells of the lactating mammary gland, as demonstrated experimentally in mice (Nemeth et al. 2000). It is not known how this physiological state-specific relocalization is regulated.
4. source_70113: (nothing) => Glc [cytosol] [cytosol]
   rate = K_in_70113
5. source_735682: (nothing) => UDP-Gal [Golgi lumen] [Golgi lumen]
   rate = K_in_735682
6. source_5653881: (nothing) => SLC2A1 tetramer [Golgi membrane] [Golgi membrane]
   rate = K_in_5653881
7. source_5653875: (nothing) => Mn2+ [Golgi lumen] [Golgi lumen]
   rate = K_in_5653875
8. source_528072: (nothing) => B4GALT1 [Golgi membrane] [Golgi membrane]
   rate = K_in_528072
9. source_5653896: (nothing) => LALBA [Golgi lumen] [Golgi lumen]
   rate = K_in_5653896
10. sink_5653871: Lac [Golgi lumen] [Golgi lumen] => (nothing)
   rate = K_out_5653871 * species_5653871
11. sink_425969: H+ [Golgi lumen] [Golgi lumen] => (nothing)
   rate = K_out_425969 * species_425969
12. sink_205687: UDP [Golgi lumen] [Golgi lumen] => (nothing)
   rate = K_out_205687 * species_205687

Rules and equations
- d(y_70113)/dt = (species_70113 - y_70113) / (time + 1e-06)
- d(y2_70113)/dt = (species_70113^2 - y2_70113) / (time + 1e-06)
- d(y_5653871)/dt = (species_5653871 - y_5653871) / (time + 1e-06)
- d(y2_5653871)/dt = (species_5653871^2 - y2_5653871) / (time + 1e-06)
- d(y_735682)/dt = (species_735682 - y_735682) / (time + 1e-06)
- d(y2_735682)/dt = (species_735682^2 - y2_735682) / (time + 1e-06)
- d(y_964746)/dt = (species_964746 - y_964746) / (time + 1e-06)
- d(y2_964746)/dt = (species_964746^2 - y2_964746) / (time + 1e-06)
- d(y_425969)/dt = (species_425969 - y_425969) / (time + 1e-06)
- d(y2_425969)/dt = (species_425969^2 - y2_425969) / (time + 1e-06)
- d(y_5653881)/dt = (species_5653881 - y_5653881) / (time + 1e-06)
- d(y2_5653881)/dt = (species_5653881^2 - y2_5653881) / (time + 1e-06)
- d(y_5653875)/dt = (species_5653875 - y_5653875) / (time + 1e-06)
- d(y2_5653875)/dt = (species_5653875^2 - y2_5653875) / (time + 1e-06)
- d(y_205687)/dt = (species_205687 - y_205687) / (time + 1e-06)
- d(y2_205687)/dt = (species_205687^2 - y2_205687) / (time + 1e-06)
- d(y_528072)/dt = (species_528072 - y_528072) / (time + 1e-06)
- d(y2_528072)/dt = (species_528072^2 - y2_528072) / (time + 1e-06)
- d(y_5653885)/dt = (species_5653885 - y_5653885) / (time + 1e-06)
- d(y2_5653885)/dt = (species_5653885^2 - y2_5653885) / (time + 1e-06)
- d(y_5653896)/dt = (species_5653896 - y_5653896) / (time + 1e-06)
- d(y2_5653896)/dt = (species_5653896^2 - y2_5653896) / (time + 1e-06)

Parameters
lambda_reaction_5653886 = 10; lambda_reaction_5653878 = 10; lambda_reaction_5653873 = 10; K_in_70113 = 10; K_in_735682 = 10; K_in_5653881 = 10; K_in_5653875 = 10; K_in_528072 = 10; K_in_5653896 = 10; K_out_5653871 = 1; K_out_425969 = 1; K_out_205687 = 1
y_70113 = 0; y2_70113 = 0; y_5653871 = 0; y2_5653871 = 0; y_735682 = 0; y2_735682 = 0; y_964746 = 0; y2_964746 = 0; y_425969 = 0; y2_425969 = 0; y_5653881 = 0; y2_5653881 = 0
y_5653875 = 0; y2_5653875 = 0; y_205687 = 0; y2_205687 = 0; y_528072 = 0; y2_528072 = 0; y_5653885 = 0; y2_5653885 = 0; y_5653896 = 0; y2_5653896 = 0